Organism: Homo sapiens

Regulation collected from pathway and interaction resources:
1. STAT6 (Signal transducer and activator of transcription 6) regulates transcription of [this gene product] [PAZAR; PMID 21828071]

Intercellular roles and location: intracellular

Target: LACC1
Identifier: Q8IV20
Protein name: Purine nucleoside phosphorylase LACC1